MNXR204208: reaction in the MetaNetX namespace

Reaction: cyclosporin A metabolite M13 [side 1] = cyclosporin A metabolite M13 [side 2]
Mass and charge balanced. Transport between compartments.

The same reaction in each source database:
- VMH AM4N9CSitr: AM4N9 (cyclosporine) [endoplasmic reticulum] => AM4N9 (cyclosporine) [cytosol]
- VMH AM4N9CStev: AM4N9 (cyclosporine) [cytosol] => AM4N9 (cyclosporine) [extracellular]
